PCBP2 (poly(rC) binding protein 2)
Signalling relations curated in SPIKE. Organism: Homo sapiens.

- Member of: capped, methylated pre-mRNP:CBC complex (complex); Spliceosomal active C complex with lariat containi (complex)
- Downstream: PCBP2 activates (+) ITCH by physical interaction [You 2009, PMID 19881509]
- Interacts with: QKI (IP) [PMID 16713569]; PABPC1 (IP) [PMID 10373504, 16713569]; PIK3R1 (IP) [PMID 16713569]; PCBP1 (IP) [PMID 16713569]; HNRNPL (IP) [PMID 16713569]; PTBP1 (IP) [PMID 16713569]; H2AX (IP) [PMID 20000738]; HNRNPK (IP) [PMID 10772858, 16713569]; PRPF40A (IP) [PMID 15231748, 16713569]; SRSF3 (IP) [PMID 17183366]